Reaction: L-Aspartate + GTP + IMP <-> Phosphate + GDP + N6-(1,2-Dicarboxyethyl)-AMP (SABIO-RK)

Escherichia coli: adenylosuccinate synthase (EC 6.3.4.4).
  - L-Aspartate + GTP + IMP => Phosphate + GDP + N6-(1,2-Dicarboxyethyl)-AMP; pH 7.7, 25 °C; concentration(Mg2+) 0.002 M, Km(L-Aspartate) 0.00028 ± 4e-05 M, concentration(unknown compound) 0.003 to 0.02 mg/ml, concentration(L-Aspartate) 0.005 M, Km(IMP) 2.1e-05 ± 2e-06 M, concentration(IMP) 0.00045 M, Km(GTP) 2.2e-05 ± 5e-06 M, concentration(GTP) 0.0002 M, kcat 1.37 ± 0.12 s^-1
  - IMP + GTP + L-Aspartate => GDP + N6-(1,2-Dicarboxyethyl)-AMP + Phosphate; pH 7, 25 °C; concentration(unknown compound) 0.003 to 0.02 mg/ml, concentration(Mg2+) 0.002 M, concentration(IMP) 0.00045 M, kcat 1.92 ± 0.28 s^-1, Km(GTP) 1.3e-05 ± 1.4e-06 M, Km(L-Aspartate) 0.000228 ± 1.6e-05 M, Km(IMP) 1.31e-05 ± 1.3e-06 M, concentration(L-Aspartate) 0.005 M, concentration(GTP) 0.0002 M
Escherichia coli: adenylosuccinate synthase (EC 6.3.4.4), purA (P0A7D4). Source: Involvement of arginine 143 in nucleotide substrate binding at the active site of adenylosuccinate synthetase from Escherichia coli (PMID 8703905).
  - IMP + L-Aspartate + GTP => GDP + N6-(1,2-Dicarboxyethyl)-AMP + Phosphate; rate law Rapid equilibrium random; 25 °C; Km(IMP) 3e-05 ± 0 M, concentration(L-Aspartate) 0.005 M, Km(GTP) 2.62e-05 ± 2.3e-06 M, Km(L-Aspartate) 0.00023 ± 4e-05 M, kcat 1 ± 0.05 s^-1, concentration(GTP) 0.0003 M, concentration(IMP) 0.00045 M
  - L-Aspartate + GTP + IMP => Phosphate + N6-(1,2-Dicarboxyethyl)-AMP + GDP
Escherichia coli: adenylosuccinate synthase (EC 6.3.4.4), purA (P0A7D4). Source: Residues essential for catalysis and stability of the active site of Escherichia coli adenylosuccinate synthetase as revealed by directed mutation and kinetics (PMID 9115248).
  - GTP + IMP + L-Aspartate => N6-(1,2-Dicarboxyethyl)-AMP + Phosphate + GDP; cofactor Mg2+
  - GTP + L-Aspartate + IMP => GDP + N6-(1,2-Dicarboxyethyl)-AMP + Phosphate; cofactor Mg2+
  values for wildtype, pH 7.7, 25.0 °C: Km(GTP) 2.2e-05 M, Km(L-Aspartate) 0.00028 M, Km(IMP) 2.1e-05 M, kcat(GTP) 1.37 s^-1, kcat(L-Aspartate) 1.37 s^-1, kcat(IMP) 1.37 s^-1
  values for wildtype, pH 7.0, 25.0 °C: Km(L-Aspartate) 0.000228 M, Km(IMP) 1.31e-05 M, Km(GTP) 1.3e-05 M, kcat(L-Aspartate) 1.92 s^-1, kcat(IMP) 1.92 s^-1, kcat(GTP) 1.92 s^-1
  values for mutant E14A, pH 7.0, 25.0 °C: Km(L-Aspartate) 0.0014 M, Km(IMP) 5.5e-05 M, Km(GTP) 3.1e-05 M, kcat(L-Aspartate) 0.022 s^-1, kcat(IMP) 0.022 s^-1, kcat(GTP) 0.022 s^-1
  values for mutant K16Q, pH 7.7, 25.0 °C: Km(L-Aspartate) 0.000308 M, Km(IMP) 5.05e-05 M, Km(GTP) 2.3e-05 M, kcat(L-Aspartate) 0.479 s^-1, kcat(IMP) 0.479 s^-1, kcat(GTP) 0.479 s^-1
  values for mutant H41N, pH 7.7, 25.0 °C: Km(GTP) 0.000126 M, Km(L-Aspartate) 0.00195 M, Km(IMP) 4.01e-05 M, kcat(GTP) 0.00951 s^-1, kcat(L-Aspartate) 0.00951 s^-1, kcat(IMP) 0.00951 s^-1
  values for mutant R131L, pH 7.7, 25.0 °C: Km(L-Aspartate) 1e-06 M, Km(GTP) 3.52e-05 M, Km(IMP) 3.55e-05 M, kcat(L-Aspartate) 1.41 s^-1, kcat(GTP) 1.41 s^-1, kcat(IMP) 1.41 s^-1
Schizosaccharomyces pombe: adenylosuccinate synthase (EC 6.3.4.4), ade2 (Q02787). Source: Regulation of the biosynthesis of purine nucleotides in Schizosaccharomyces pombe. 3. Kinetic studies of adenylosuccinate synthetase (PMID 4708672).
  - GTP + IMP + L-Aspartate => GDP + N6-(1,2-Dicarboxyethyl)-AMP + Phosphate; rate law Michaelis-Menten; 37 °C; concentration(L-Aspartate) 0.04 M, Km(IMP) 0.0002 M, concentration(IMP) 0.0001 to 0.0005 M, concentration(unknown compound) 1.6 mg/ml, concentration(GTP) 0.0003 M
  - IMP + GTP + L-Aspartate => N6-(1,2-Dicarboxyethyl)-AMP + Phosphate + GDP; rate law Michaelis-Menten; 37 °C; concentration(IMP) 0.004 M, Km(GTP) 2e-05 M, concentration(L-Aspartate) 0.04 M, concentration(unknown compound) 1.6 mg/ml, concentration(GTP) 0.0001 to 0.0005 M
  - L-Aspartate + GTP + IMP => Phosphate + GDP + N6-(1,2-Dicarboxyethyl)-AMP; rate law Michaelis-Menten; 37 °C; concentration(IMP) 0.004 M, concentration(GTP) 0.0003 M, concentration(L-Aspartate) 0.0001 to 0.005 M, Km(L-Aspartate) 0.0015 M, concentration(unknown compound) 1.6 mg/ml
  - L-Aspartate + GTP + IMP => N6-(1,2-Dicarboxyethyl)-AMP + GDP + Phosphate; inhibited by AMP
  - IMP + L-Aspartate + GTP => Phosphate + N6-(1,2-Dicarboxyethyl)-AMP + GDP; inhibited by AMP; rate law Noncompetitive inhibition; 37 °C; concentration(L-Aspartate) 0.04 M, concentration(GTP) 0.0003 M, concentration(unknown compound) 1.6 mg/ml, concentration(AMP) 0 to 0.00048 M, Ki(AMP) 0.0004 M
  - IMP + L-Aspartate + GTP => Phosphate + N6-(1,2-Dicarboxyethyl)-AMP + GDP; inhibited by AMP; rate law Noncompetitive inhibition; 37 °C; concentration(AMP) 0 to 0.00048 M, concentration(unknown compound) 1.6 mg/ml, Ki(AMP) 0.0005 M, concentration(GTP) 0.0003 M, concentration(IMP) 0.004 M
  - GTP + L-Aspartate + IMP => Phosphate + GDP + N6-(1,2-Dicarboxyethyl)-AMP; inhibited by GMP
  - L-Aspartate + IMP + GTP => N6-(1,2-Dicarboxyethyl)-AMP + Phosphate + GDP; inhibited by GMP
  - L-Aspartate + IMP + GTP => Phosphate + N6-(1,2-Dicarboxyethyl)-AMP + GDP; inhibited by GMP; rate law Competitive inhibition; 37 °C; concentration(IMP) 0.004 M, concentration(GMP) 0 to 0.0006 M, Ki(GMP) 0.0001 M, concentration(unknown compound) 1.6 mg/ml, concentration(L-Aspartate) 0.04 M
  - IMP + GTP + L-Aspartate => N6-(1,2-Dicarboxyethyl)-AMP + GDP + Phosphate; inhibited by GMP; rate law Noncompetitive inhibition; 37 °C; concentration(unknown compound) 1.6 mg/ml, concentration(L-Aspartate) 0.04 M, concentration(GMP) 0 to 0.0006 M, Ki(GMP) 0.0006 M, concentration(GTP) 0.0003 M
  - IMP + L-Aspartate + GTP => Phosphate + N6-(1,2-Dicarboxyethyl)-AMP + GDP; inhibited by GMP; rate law Noncompetitive inhibition; 37 °C; concentration(GMP) 0 to 0.0006 M, concentration(unknown compound) 1.6 mg/ml, concentration(GTP) 0.0003 M, Ki(GMP) 0.0011 M, concentration(IMP) 0.004 M
Zea mays: adenylosuccinate synthase (EC 6.3.4.4), PURA (O24578). Source: Adenylosuccinate synthetase from maize. Purification, properties, and mechanism of inhibition by 5'-phosphohydantocidin (PMID 9193088).
  - GTP + IMP + L-Aspartate => Phosphate + GDP + N6-(1,2-Dicarboxyethyl)-AMP; tissue seedling; rate law Michaelis-Menten; pH 7.5, 22 °C; concentration(L-Aspartate) 0.003 M, Km(IMP) 2.1e-05 M, concentration(GTP) 0.0002 M, Vmax 6.333e-05 mol s^-1 g^-1, kcat 3.1 s^-1, concentration(IMP) 0 to 0.0004 M
  - IMP + L-Aspartate + GTP => GDP + N6-(1,2-Dicarboxyethyl)-AMP + Phosphate; tissue seedling; rate law Michaelis-Menten; pH 7.5, 22 °C; concentration(GTP) 0 to 0.0002 M, Km(GTP) 1.6e-05 M, concentration(IMP) 0.0004 M, Vmax 6.333e-05 mol s^-1 g^-1, kcat 3.1 s^-1, concentration(L-Aspartate) 0.003 M
  - L-Aspartate + IMP + GTP => GDP + N6-(1,2-Dicarboxyethyl)-AMP + Phosphate; tissue seedling; rate law Michaelis-Menten; pH 7.5, 22 °C; concentration(IMP) 0.0004 M, concentration(L-Aspartate) 0 to 0.003 M, Km(L-Aspartate) 0.000335 M, Vmax 6.333e-05 mol s^-1 g^-1, kcat 3.1 s^-1, concentration(GTP) 0.0002 M
  - GTP + IMP + L-Aspartate => N6-(1,2-Dicarboxyethyl)-AMP + Phosphate + GDP; tissue seedling; inhibited by 5'-Phosphohydantocidin; rate law Competitive inhibition; pH 7.5, 22 °C; concentration(unknown compound) 0.000335 mg/ml, concentration(5'-Phosphohydantocidin) 0 to 8e-08 M, concentration(GDP) 5e-06 M, Ki(5'-Phosphohydantocidin) 2.2e-08 M, concentration(GTP) 0.0002 M, concentration(L-Aspartate) 0.003 M
  - GTP + L-Aspartate + IMP => N6-(1,2-Dicarboxyethyl)-AMP + Phosphate + GDP; tissue seedling; inhibited by 5'-Phosphohydantocidin; rate law Inhibition; pH 7.5, 22 °C; concentration(unknown compound) 0.000335 mg/ml, Ki(5'-Phosphohydantocidin) 1.1e-06 M, concentration(IMP) 0.0004 M, concentration(5'-Phosphohydantocidin) 0 to 8e-08 M, concentration(L-Aspartate) 0.003 M
  - L-Aspartate + IMP + GTP => GDP + Phosphate + N6-(1,2-Dicarboxyethyl)-AMP; tissue seedling; inhibited by 5'-Phosphohydantocidin; rate law Inhibition; pH 7.5, 22 °C; concentration(unknown compound) 0.000335 mg/ml, concentration(IMP) 0.0004 M, concentration(GTP) 0.0002 M, Ki(5'-Phosphohydantocidin) 1.1e-06 M, concentration(5'-Phosphohydantocidin) 0 to 1.6e-07 M